Organism: Shewanella oneidensis (strain ATCC 700550 / JCM 31522 / CIP 106686 / LMG 19005 / NCIMB 14063 / MR-1)

Member: Anhydro-N-acetylmuramic acid kinase, gene anmK (SO_1313), UniProt Q8EHB5, EC 2.7.1.170
  1,6-anhydro-N-acetyl-beta-muramate + ATP + H2O = N-acetyl-D-muramate 6-phosphate + ADP + H(+) [RHEA:24952]
  Evidence for the pathway: by sequence model

Pathway: 1,6-anhydro-N-acetylmuramate degradation (amino-sugar metabolism) in Shewanella oneidensis (strain ATCC 700550 / JCM 31522 / CIP 106686 / LMG 19005 / NCIMB 14063 / MR-1).
